Relations of Homo sapiens (E)-hexadec-2-enoyl-CoA(4-) in Recon X, through Pathway Commons
The pairs below are inferred automatically from reactions and complexes. Any citations are for those, not for the pair itself.

(E)-hexadec-2-enoyl-CoA(4-) is produced from (2E)-hexadecenoylcarnitine; coenzyme A(4-) [PMID 8584017]; coenzyme Q10 [PMID 1774065, 3597357, 6240978, 7876265, 17603022]; palmitoleate [PMID 8584017]; palmitoyl-CoA(4-) [PMID 1540149, 1774065, 3597357, 6240978, 7876265, 8159712 and 3 more].
(E)-hexadec-2-enoyl-CoA(4-) is used to produce (2E)-hexadecenoylcarnitine; (S)-3-hydroxypalmitoyl-CoA [PMID 1550553, 8012501, 8188243]; acetyl-CoA(4-); coenzyme A(4-) [PMID 2760547, 7822296, 9242919, 12573444, 17170135, 17389595]; octanoyl-CoA(4-); palmitoyl-CoA(4-) [PMID 12654921].
(E)-hexadec-2-enoyl-CoA(4-) reacts with (R)-carnitine; FAD; cholesterol [PMID 2760547, 7822296, 9242919]; coenzyme A(4-); sn-glycerol 3-phosphate(2-) [PMID 12573444, 17170135, 17389595].